The P2 Holin (P2 Holin) Family (TC 1.E.3)

Transporter Classification Database family. Class 1: Channels/Pores; subclass 1.E: Holins. Superfamily: Holin Holin III Superfamily.

See 1.E for a generalized description of Holins.